MetaCyc pathway: sorbitol biosynthesis II

3 reactions in ModelSEED biochemistry, ordered through shared intermediates.

1. rxn35606 | D-glucose:D-fructose oxidoreductase | beta-D-Glucose + beta-D-Fructose <=> Gluconolactone + Sorbitol | EC 1.1.99.28; dG'0 -4.7 +/- 0.8 kcal/mol (eQuilibrator)
2. rxn01107 | D-Glucono-1,5-lactone lactonohydrolase | H2O + Gluconolactone => H+ + GLCN | EC 3.1.1.17; dG'0 -8.0 +/- 1.7 kcal/mol (dGPredictor)
3. rxn01275 | ATP:D-Gluconate 6-phosphotransferase | ATP + GLCN <=> ADP + H+ + 6-Phospho-D-gluconate | EC 2.7.1.12; dG'0 -3.6 +/- 1.5 kcal/mol (dGPredictor)

Classes: Sorbitol Biosynthesis; Sugar Alcohol Biosynthesis; Sugar Derivative Biosynthesis; Secondary Metabolite Biosynthesis

Contains: D-gluconate degradation